MetaCyc pathway: Fe(II) oxidation

11 reactions in ModelSEED biochemistry, ordered through shared intermediates.

1. rxn08975 | dihydronicotinamide adenine dinucleotide-coenzyme Q reductase | NADH + H+ + Ubiquinone-8 => NAD + Ubiquinol-8 | EC 1.6.5.2, 1.6.5.3, 1.6.5.9
2. rxn36772 | dihydronicotinamide adenine dinucleotide-coenzyme Q reductase | NADH + H+ + Ubiquinone-9 => NAD + ubiquinol(9) | EC 1.6.5.2, 1.6.5.3
3. rxn36773 | dihydronicotinamide adenine dinucleotide-coenzyme Q reductase | NADH + H+ + Ubidecarenone => NAD + ubiquinol(10) | EC 1.6.5.2, 1.6.5.3
4. rxn20240 | dihydronicotinamide adenine dinucleotide-coenzyme Q reductase | NADH + H+ + Ubiquinones <=> NAD + Ubiquinols | EC 1.6.5.-, 1.6.5.3, 1.6.5.9
5. rxn48410 | unnamed reaction | 2 Cytochromes-C-Oxidized [outside] + Ubiquinols [inside] <=> 2 H+ [inside] + 2 Cytochromes-C-Reduced [outside] + Ubiquinones [inside]
6. rxn37688 | Complex I dehydrogenase | NADH [inside] + 5 H+ [inside] + Ubiquinones [inside] <=> NAD [inside] + 4 H+ [outside] + Ubiquinols [inside] | EC 1.6.5.3, 7.1.1.2
7. rxn22373 | iron:rusticyanin reductase | Fe+2 + Oxidized-Rusticyanins <=> Fe+3 + Reduced-Rusticyanins | EC 1.16.9.1
8. rxn22374 | RXN-12076.c | Cytochromes-C552-Ox + Reduced-Rusticyanins <=> Cytochromes-C552-Red + Oxidized-Rusticyanins
9. rxn42086 | unnamed reaction | Cytochromes-C-Reduced + Oxidized-Rusticyanins <=> Cytochromes-C-Oxidized + Reduced-Rusticyanins
10. rxn42163 | unnamed reaction | Fe+3 [outside] + Reduced-Rusticyanins [inside] <=> Fe+2 [outside] + Oxidized-Rusticyanins [inside] | EC 1.16.9.1
11. rxn44249 | unnamed reaction | O2 [inside] + 8 H+ [inside] + 4 Cytochromes-C-Reduced [outside] <=> 2 H2O [inside] + 4 H+ [outside] + 4 Cytochromes-C-Oxidized [outside] | EC 1.9.3.1

Classes: Iron Metabolism; Inorganic Nutrient Metabolism; Degradation/Utilization/Assimilation